Exenatide
Homo sapiens, Comparative Toxicogenomics Database, MeSH D000077270

Exenatide binds to protein:
- ALB (PMID 19900495)

Interactions in context:
- Exenatide inhibits the reaction [Palmitates results in decreased expression of CPT1A mRNA] (PMID 30253173)
- Exenatide inhibits the reaction [Palmitates results in increased expression of DDIT3 protein] (PMID 30253173)
- Exenatide inhibits the reaction [Palmitates results in increased expression of DGAT1 mRNA] (PMID 30253173)
- Exenatide inhibits the reaction [Palmitates results in increased phosphorylation of EIF2AK3 protein] (PMID 30253173)
- Exenatide inhibits the reaction [Palmitates results in increased phosphorylation of EIF2S1 protein] (PMID 30253173)
- Exenatide inhibits the reaction [Palmitates results in increased phosphorylation of ERN1 protein] (PMID 30253173)
- Exenatide inhibits the reaction [Palmitates results in increased expression of FABP1 mRNA] (PMID 30253173)
- Exenatide inhibits the reaction [Palmitates results in increased expression of FASN mRNA] (PMID 30253173)
- Exenatide binds to and results in increased activity of GLP1R protein (PMID 23471186)
- Exenatide inhibits the reaction [Palmitates results in increased expression of GPAM mRNA] (PMID 30253173)
- Exenatide inhibits the reaction [Palmitates results in increased expression of HMOX1 mRNA] (PMID 30253173)
- Exenatide inhibits the reaction [Palmitates results in increased expression of HSPA5 protein] (PMID 30253173)
- Exenatide inhibits the reaction [Tetrachlorodibenzodioxin inhibits the reaction [Glucose results in increased secretion of INS protein alternative form]] (PMID 31776611)
- Exenatide inhibits the reaction [Palmitates affects the localization of NFE2L2 protein] (PMID 30253173)
- Exenatide inhibits the reaction [Palmitates results in increased expression of NFE2L2 mRNA] (PMID 30253173)
- Exenatide inhibits the reaction [Palmitates results in increased expression of NQO1 mRNA] (PMID 30253173)
- Exenatide inhibits the reaction [Palmitates results in decreased expression of PPARA mRNA] (PMID 30253173)
- Exenatide inhibits the reaction [Palmitates results in increased expression of PPARG mRNA] (PMID 30253173)
- Exenatide inhibits the reaction [Palmitates results in increased expression of SCD1 mRNA] (PMID 30253173)
- Exenatide inhibits the reaction [Palmitates results in increased expression of SREBF1 mRNA] (PMID 30253173)
- Exenatide inhibits the reaction [Palmitates results in increased splicing of XBP1 mRNA] (PMID 30253173)

Effects on cell and tissue processes:
- Exenatide inhibits the reaction [Palmitates results in decreased cell growth], in Hep G2 Cells (PMID 30253173)
- Exenatide results in decreased DNA-methyltransferase activity, in MCF-7 Cells (PMID 34534549)
- Exenatide results in decreased DNA-methyltransferase activity, in Breast, Cell Line, Tumor (PMID 34534549)
- Exenatide analog inhibits the reaction [Exenatide inhibits the reaction [Palmitates results in increased lipid droplet formation]], in Hep G2 Cells, Intracellular Space (PMID 30253173)
- Exenatide inhibits the reaction [Palmitates results in increased lipid droplet formation], in Hep G2 Cells, Intracellular Space (PMID 30253173)
